RFX8 (Homo sapiens): relations recorded in Comparative Toxicogenomics Database

RFX8 is affected by 17beta-estradiol [PMID 31614463]; Aflatoxin B2 alpha [PMID 30157460]; Dasatinib [PMID 20579391]; aflatoxin B1 [PMID 30157460]; all-trans-retinoic acid [PMID 33167477]; benzo[a]pyrene [PMID 27901495]; benzo[e]pyrene [PMID 30157460]; bisphenol A [PMID 31601247]; calcitriol [PMID 26485663]; dexamethasone [PMID 25047013]; methapyrilene [PMID 30157460]; temozolomide [PMID 31758290].